TreR regulon
Bacillus licheniformis DSM 13, RegPrecise 3

Biological process: Trehalose utilization
Effector: Trehalose-6-phosphate
Regulator family: GntR/Others
Regulator locus tag: BLi00798
Regulog: TreR - Bacillales
Regulator type: Transcription factor
Regulation mode: repressor
Size: 3 genes in 1 operons
Method: comparative genomics reconstruction; positions are relative to the first gene's start codon

Regulated operons:
Operon treP-treA-treR
  Sites: CTACTTGTATATACAGGAAT at -75 (score 5.1); TAACATGTATATACAGGTTA at -43 (score 6.7)
  treP (BLi00796): PTS system, trehalose-specific IIB component (EC 2.7.1.69) / PTS system, trehalose-specific IIC component (EC 2.7.1.69)
  treA (BLi00797): Trehalose-6-phosphate hydrolase (EC 3.2.1.93)
  treR (BLi00798): Trehalose operon transcriptional repressor, GntR family
